L-Methionyl-tRNA
KEGG compound C02430
Also called: L-Methionyl-tRNA(Met)

## Properties
* Formula: C20H30N6O11PSR(C5H8O6PR)n

## Reactions
* ATP + L-Methionine + tRNA(Met) <=> AMP + Diphosphate + L-Methionyl-tRNA (R03659, EC 6.1.1.10)
* L-Methionyl-tRNA + 10-Formyltetrahydrofolate <=> Tetrahydrofolate + N-Formylmethionyl-tRNA (R03940, EC 2.1.2.9)

## Pathways
* Aminoacyl-tRNA biosynthesis (map00970)

## Cross-references
* PubChem: 5457
